Regulator: PFKP
Type: protein
Organism: Homo sapiens
Identifier: Q01813
Protein name: ATP-dependent 6-phosphofructokinase, platelet type

Targets:
- PFKP up-regulates the quantity of beta-D-fructofuranose 1,6-bisphosphate(4-) (small molecule) by chemical modification. PMID 16051738
- PFKP down-regulates the quantity of β-D-fructose 6-phosphate (small molecule) by chemical modification. PMID 16051738
- PFKP up-regulates the activity of ATG4B by phosphorylation at Ser34. PMID 33607258